# BSJ-04-132
Type: synthetic organic

Targets:
1. cyclin dependent kinase 4 [CDK4] (inhibitor, inhibition; pIC50 7.3; human; PMID 30802347)
2. cyclin dependent kinase 6 [CDK6] (inhibitor, inhibition; pIC50 7.5; human; PMID 30802347)